Text mining of the figure suggests these Homo sapiens genes: IL6, TGFB1, TGFBR1, RHO, PTEN, CRNDE, STAT3, SRF

Caption: The crosstalk between microRNAs and WNT/TGFβ signaling pathways in cardiac fibrosis. Schematic representation that shows microRNAs affect cardiac fibrosis progression by targeting WNT/TGFβ signaling pathway associated proteins
Paper: TGF-β and WNT signaling pathways in cardiac fibrosis: non-coding RNAs come into focus. Fatemeh Yousefi, et al. Cell Commun Signal. 2020;18:87. PMC7281690, F2
Pathway figure: Crosstalk between microRNAs and WNT/TGFB signaling pathways in cardiac fibrosis
